A drug

[Properties]
* Formula: C15H24N4O6S2. H2O
* Exact mass: 438.1243
* Mol weight: 438.52

[Efficacy]
* Antibacterial, Cell wall biosynthesis inhibitor

[Targets]
* penicillin binding protein

[Pathways of the targets]
* Peptidoglycan biosynthesis (ko00550)

[Class]
* Antibacterial
* DG01710  beta-Lactam antibiotic
* DG01713  Penicillin skeleton group
* DG01458  Carbapenem

This drug is Doripenem hydrate (JP19).
KEGG drug D01836
Also called: doripenem monohydrate; Doribax (TN)

[Classification]
* Anatomical Therapeutic Chemical (ATC) classification > J ANTIINFECTIVES FOR SYSTEMIC USE > J01 ANTIBACTERIALS FOR SYSTEMIC USE > J01D OTHER BETA-LACTAM ANTIBACTERIALS > J01DH Carbapenems > J01DH04 Doripenem
* Therapeutic category of drugs in Japan > 6  Agents against pathologic organisms and parasites > 61  Antibiotics > 613  Acting mainly on gram-positive and gram-negative bacteria > 6139  Others
* Drug groups > Antibacterial > DG01710  beta-Lactam antibiotic > DG01713  Penicillin skeleton group > DG01458  Carbapenem > DG00593  Doripenem
* Drug classes > Antibacterial > DG01458  Carbapenem
* Antimicrobials > Antibacterials > Cell wall biosynthesis inhibitor, beta-lactam > Carbapenem
* Drugs listed in the Japanese Pharmacopoeia > Chemicals
* New drug approvals in Japan [br08318.html] > Drugs with new active ingredients
* New drug approvals in the USA, Europe and Japan [br08328.html] > Approval dates by FDA, EMA and PMDA

[Comment]
* Therapeutic category: 6139
* ATC code: J01DH04
* Chemical structure group: DG00593
* Product (DG00593): D01836<JP>

[Cross-references]
* CAS: 364622-82-2
* PubChem: 7848898
* ChEBI: 31518
* LigandBox: D01836
* J-GLOBAL: J1.864.559I
